CYP2B6 (Homo sapiens): relations recorded in Recon X
Pathway Commons derived these pairs by rule from the database's reactions. Any PMIDs belong to those reactions, and may not test the pair.

CYP2B6 catalyses a step that follows the step catalysed by ACSL1 [PMID 9694844, 9784915]; ACSL3 [PMID 9694844, 9784915]; ACSL4 [PMID 9694844, 9784915]; ACSL5 [PMID 9694844, 9784915]; EPHX1; HSD17B2 [PMID 8099587, 9380738]; HSD17B7 [PMID 9380738, 12732193]; SLC27A2 [PMID 9694844, 9784915]; STS [PMID 2668275, 6957717, 10337002, 12038704].
CYP2B6 catalyses a step that precedes the step catalysed by ACSL1 [PMID 9694844, 9784915]; ACSL3 [PMID 9694844, 9784915]; ACSL4 [PMID 9694844, 9784915]; ACSL5 [PMID 9694844, 9784915]; EPHX1; SLC27A2 [PMID 9694844, 9784915].
CYP2B6 controls consumption of 17beta-estradiol [PMID 9380738]; arachidonate [PMID 8631948, 8651708, 8913342, 11451964]; benzo[a]pyrene; dibenzo[a,l]pyrene; estrone [PMID 10337002, 12038704].
CYP2B6 controls production of 11,12-EET [PMID 8651708]; 14,15-EET [PMID 8631948, 8651708, 8913342, 11451964]; 16alpha-hydroxyestrone [PMID 10337002, 12038704]; 2-hydroxy-17beta-estradiol [PMID 9380738]; 5,6-EET [PMID 8631948, 8651708, 8913342, 11451964]; 8,9-EET [PMID 8631948, 8651708, 8913342, 11451964]; FAD [PMID 8651708].